Auranofin
Rattus norvegicus, Comparative Toxicogenomics Database, MeSH D001310

Auranofin results in increased oxidation of protein:
- Ppif, Prdx3, Txn2 (PMID 26975474)

Auranofin results in decreased activity of protein:
- Txnrd1 (PMID 16510263)
- Txnrd2 (PMID 15458826)

Auranofin results in increased activity of protein:
- Casp3 (PMID 15191400)

Interactions in context:
- Auranofin inhibits the reaction [[NADP co-treated with TXNRD1 protein] results in increased activity of PPIF protein] (PMID 26975474)
- Cyclosporine promotes the reaction [Auranofin results in increased oxidation of PPIF protein] (PMID 26975474)
- Cyclosporine promotes the reaction [Auranofin results in increased oxidation of PRDX3 protein] (PMID 26975474)
- Cyclosporine promotes the reaction [Auranofin results in increased oxidation of TXN2 protein] (PMID 26975474)
- Auranofin inhibits the reaction [[TXNRD1 protein co-treated with NADP] results in increased abundance of Superoxides] (PMID 20457604)

Effects on cell and tissue processes:
- Auranofin promotes the reaction [Paraquat results in increased cell death], in Mesencephalon, Cells, Cultured (PMID 23226354)
- Auranofin promotes the reaction [Paraquat results in increased cell death], in Dopaminergic Neurons, Cell Line (PMID 23226354)
- Auranofin results in increased cell death, in Mesencephalon, Cells, Cultured (PMID 23226354)
- Auranofin results in increased cell death, in Dopaminergic Neurons, Cell Line (PMID 23226354)
- Oxidopamine promotes the reaction [Auranofin results in increased cell death], in Dopaminergic Neurons, Cell Line (PMID 23226354)
- Paraquat promotes the reaction [Auranofin results in increased cell death], in Mesencephalon, Cells, Cultured (PMID 23226354)
- Paraquat promotes the reaction [Auranofin results in increased cell death], in Dopaminergic Neurons, Cell Line (PMID 23226354)
- Auranofin results in decreased histamine secretion mediated by immunoglobulin, in Mast Cells (PMID 1697286)
- Auranofin promotes the reaction [Paraquat results in increased hydrogen peroxide biosynthetic process], in Mesencephalon, Cells, Cultured (PMID 23226354)
- Auranofin promotes the reaction [Paraquat results in increased hydrogen peroxide biosynthetic process], in Dopaminergic Neurons, Cell Line (PMID 23226354)
- Auranofin results in increased hydrogen peroxide biosynthetic process, in Mesencephalon, Cells, Cultured (PMID 23226354)
- Auranofin results in increased hydrogen peroxide biosynthetic process, in Dopaminergic Neurons, Cell Line (PMID 23226354)
- Paraquat promotes the reaction [Auranofin results in increased hydrogen peroxide biosynthetic process], in Mesencephalon, Cells, Cultured (PMID 23226354)
- Paraquat promotes the reaction [Auranofin results in increased hydrogen peroxide biosynthetic process], in Dopaminergic Neurons, Cell Line (PMID 23226354)
- Auranofin promotes the reaction [Paraquat results in increased hydrogen peroxide catabolic process], in Brain, Mitochondria (PMID 20558743)
- Auranofin results in decreased hydrogen peroxide catabolic process, in Brain, Mitochondria (PMID 20558743)
- Auranofin results in decreased hydrogen peroxide catabolic process, in Dopaminergic Neurons, Cell Line (PMID 20558743)
- Cyclosporine promotes the reaction [Auranofin results in increased positive regulation of reactive oxygen species biosynthetic process], in Mitochondria, Heart (PMID 26975474)
- Cyclosporine promotes the reaction [[Auranofin results in increased positive regulation of reactive oxygen species biosynthetic process] which results in increased abundance of Hydrogen Peroxide], in Mitochondria, Heart (PMID 26975474)
